Reaction: D-mannose (MNXM1364107) + Protein N(pi)-phospho-L-histidine (MNXM90093) = alpha-D-mannose 6-phosphate (MNXM1364108) + 2 H(+) (MNXM1) + Protein histidine (MNXM3704)
Mass and charge balanced.
Compounds:
- D-mannose (MNXM1364107; chebi:4208), C6H12O6, charge 0, SMILES OC[C@H]1OC(O)[C@@H](O)[C@@H](O)[C@@H]1O
- Protein N(pi)-phospho-L-histidine (MNXM90093; keggC:C04261), C7H9N4O5P*2, charge 0, SMILES [*]NC(=O)[C@H](CC1=CN=CN1P(=O)(O)O)NC([*])=O
- alpha-D-mannose 6-phosphate (MNXM1364108; chebi:60332), C6H11O9P, charge -2, SMILES O=P([O-])([O-])OC[C@H]1O[C@H](O)[C@@H](O)[C@@H](O)[C@@H]1O
- H(+) (MNXM1; mnx:PROTON), H, charge 1, SMILES [H+]
- Protein histidine (MNXM3704; keggC:C00615), C7H8N4O2*2, charge 0, SMILES [*]NC(=O)[C@H](CC1=CNC=N1)NC([*])=O

The same reaction in each source database:
- KEGG: Protein N(pi)-phospho-L-histidine + D-Mannose <=> Protein histidine + D-Mannose 6-phosphate
- ModelSEED: D-Mannose + Protein N-pros-phosphohistidine = D-mannose-6-phosphate + Protein histidine

Names: protein-N(pi)-phosphohistidine:D-mannose 6-phosphotransferase; Protein-N(pai)-phosphohistidine:sugar N(pai)-phosphotransferase; R02630; protein-N(pi)-phosphohistidine--D-mannose phosphotransferase
EC numbers: 2.7.1.191 (protein-N(pi)-phosphohistidine--D-mannose phosphotransferase); 2.7.1.69 (Transferred entry: 2.7.1.191, 2.7.1.192, 2.7.1.193, 2.7.1.194, 2.7.1.195, 2.7.1.196, 2.7.1.197, 2.7.1.198, 2.7.1.199, 2.7.1.200, 2.7.1.201, 2.7.1.202, 2.7.1.203, 2.7.1.204, 2.7.1.205, 2.7.1.206, 2.7.1.207 and 2.7.1.208)
Source identifiers: KEGG R02630, ModelSEED rxn06201
MetaNetX MNXR107630
